Activation of Smo ( Hedgehog signaling pathway )
Source: INOH, through Pathway Commons. Organism: Homo sapiens.
Genes (4): ARRB2, GRK2, KIF3A, SMO
Pathway Commons derived these pairs by rule from the database's reactions. Any PMIDs belong to those reactions, and may not test the pair. Where INOH names a whole class, such as kinases, every member is listed, tested or not.

Binary relations derived from the pathway's reactions:
- GRK2 changes the state of SMO [PMID 14614827, 14636583, 15618519, 15691767, 16516476, 16630821 and 12 more].
- GRK2 controls phosphorylation of SMO [PMID 15618519, 16516476, 19081070, 19147008, 19211052, 19853559].
- Found in complexes with one another: ARRB2, KIF3A, SMO [PMID 19081070].